Organism: Lactococcus lactis subsp. cremoris (strain MG1363)

Sub-pathway: NAD(+) from deamido-NAD(+) (ammonia route)
Step 1 of 1: NH(3)-dependent NAD(+) synthetase, gene nadE (llmg_1470), UniProt A2RL82, EC 6.3.1.5
  deamido-NAD(+) + NH4(+) + ATP = AMP + diphosphate + NAD(+) + H(+) [RHEA:21188]
  Function: Catalyzes the ATP-dependent amidation of deamido-NAD to form NAD. Uses ammonia as a nitrogen source.
  Evidence for the pathway: by sequence model

Pathway: NAD(+) biosynthesis (cofactor biosynthesis) in Lactococcus lactis subsp. cremoris (strain MG1363).
